Enzyme: carboxylesterase
EC 3.1.1.1
Class: Hydrolases > Acting on ester bonds > Carboxylic-ester hydrolases
Systematic name: carboxylic-ester hydrolase
Also called: ali-esterase; B-esterase; monobutyrase; cocaine esterase; procaine esterase; methylbutyrase; vitamin A esterase; butyryl esterase; carboxyesterase; carboxylate esterase; carboxylic esterase; methylbutyrate esterase; triacetin esterase; carboxyl ester hydrolase; butyrate esterase; methylbutyrase; alpha-carboxylesterase; propionyl esterase; nonspecific carboxylesterase; esterase D; esterase B; esterase A; serine esterase; carboxylic acid esterase; cocaine esterase

Reaction:
a carboxylic ester + H2O = an alcohol + a carboxylate

Reactions in KEGG:
Capecitabine + H2O <=> 5'-Deoxy-5-fluorocytidine + 1-Pentanol + CO2 (R08220)
N-Acetylisoniazid + H2O <=> Acetylhydrazine + Isonicotinic acid (R08249)
Isoniazid + H2O <=> Isonicotinic acid + Hydrazine (R08251)
Monoethylglycinexylidide + H2O <=> 2,6-Dimethylaniline + N-Ethylglycine (R08295)
Lidocaine + H2O <=> 2,6-Dimethylaniline + N,N-Diethylglycine (R08300)
Ester + H2O <=> Alcohol + Carboxylate (R00630)
Cocaine + H2O <=> Ecgonine methyl ester + Benzoate (R06728)
Irinotecan + H2O <=> SN-38 + 1,4'-Bipiperidine-1'-carboxylic acid (R08255)
NPC + H2O <=> SN-38 + 4-Amino-1-piperidinecarboxylic acid (R08258)

Substrates:
carboxylic ester; H2O

Products:
alcohol; carboxylate

Pathways:
Drug metabolism - other enzymes (map00983)

Comment:
Wide specificity. The enzymes from microsomes also catalyse the reactions of EC 3.1.1.2 (arylesterase), EC 3.1.1.5 (lysophospholipase), EC 3.1.1.6 (acetylesterase), EC 3.1.1.23 (acylglycerol lipase), EC 3.1.1.28 (acylcarnitine hydrolase), EC 3.1.2.2 (palmitoyl-CoA hydrolase), EC 3.5.1.4 (amidase) and EC 3.5.1.13 (aryl-acylamidase). Also hydrolyses vitamin A esters.

Orthologs:
carboxylesterase 1 (CES1, K01044): human CES1
carboxylesterase 3/5 (CES3_5, K15743): human CES5A, CES3
esterase (OVCA2, FSH, K28998): human OVCA2
carboxylesterase 2 (CES2, K03927): human CES2
esterase (estD, K24085)
carboxylesterase (yvaK, K03928)

History:
EC 3.1.1.1 created 1961

References:
Augusteyn RC et al. On the homology of the active-site peptides of liver carboxylesterases. Biochim Biophys Acta 171:128-37 (1969) PMID:4884138
Barker DL and Jencks WP. Pig liver esterase. Physical properties. Biochemistry 8:3879-89 (1969) PMID:4981346
Bertram J and Krisch K. Hydrolysis of vitamin A acetate by unspecific carboxylesterases from liver and kidney. Eur J Biochem 11:122-6 (1969) PMID:5353595
BURCH J. The purification and properties of horse liver esterase. Biochem J 58:415-26 (1954) PMID:13208632
Horgan DJ et al. Carboxylesterases (EC 3.1.1). A large-scale purification of pig liver carboxylesterase. Biochemistry 8:2000-6 (1969) PMID:5785220
Malhotra OP and Philip G. Specificity of goat intestinal esterase. Biochem Z 346:386-402 (1966)
Mentlein R et al. Comparative chemical and immunological characterization of five lipolytic enzymes (carboxylesterases) from rat liver microsomes. Arch Biochem Biophys 234:612-21 (1984) PMID:6208846
Runnegar MT et al. Carboxylesterases (EC 3.1.1). Purification and titration of ox liver carboxylesterase. Biochemistry 8:2013-8 (1969) PMID:5785222
